Caption: Diagrammatic presentation of the findings from this study. MSCs-Exo upregulates the expression level of SIRT1. SIRT1 restoration leads to an increase in Nrf2 and HO-1. Collectively, this mechanism inhibits ferroptosis induced by surgery so as to alleviate cognitive impairment. MSCs: mesenchymal stem cells; MSCs-Exo: mesenchymal stem cell-derived exosomes; dNCR: delayed neurocognitive recovery; SIRT1: silent information regulator 1; Nrf2: factor nuclear factor-erythroid 2-related factor 2; HO-1: heme oxygenase-1.
Paper: Mesenchymal Stem Cell-Derived Exosomes Ameliorate Delayed Neurocognitive Recovery in Aged Mice by Inhibiting Hippocampus Ferroptosis via Activating SIRT1/Nrf2/HO-1 Signaling Pathway. Jie Liu, et al. Oxid Med Cell Longev. 2022;2022:3593294. PMC9553403, F10
Pathway figure: Mesenchymal Stem Cell-Derived Exosomes Ameliorate Delayed Neurocognitive Recovery in Aged Mice by Inhibiting Hippocampus Ferroptosis via Activating SIRT1/Nrf2/HO-1 Signaling Pathway
